MNXR147748: (3S)-3-Hydroxyacyl-CoA hydro-lyase

Reaction: trans-2-Enoyl-CoA (MNXM728530) + H2O (WATER) = a (3S)-3-hydroxyacyl-CoA (MNXM729189)
Not balanced or not checked.
Compounds:
- trans-2-Enoyl-CoA (MNXM728530; seedM:cpd11722), C24H33N7O17P3S*, charge -4, SMILES [*]/C=C/C(=O)SCCNC(=O)CCNC(=O)[C@H](O)C(C)(C)COP(=O)([O-])OP(=O)([O-])OC[C@H]1O[C@@H](N2C=NC3=C(N)N=CN=C32)[C@H](O)[C@@H]1OP(=O)([O-])[O-]
- H2O (WATER; mnx:WATER), H2O, charge 0, SMILES [H]O[H]
- a (3S)-3-hydroxyacyl-CoA (MNXM729189; chebi:57318), C24H35N7O18P3S*, charge -4, SMILES [*][C@H](O)CC(=O)SCCNC(=O)CCNC(=O)[C@H](O)C(C)(C)COP(=O)([O-])OP(=O)([O-])OC[C@H]1O[C@@H](N2C=NC3=C2N=CN=C3N)[C@H](O)[C@@H]1OP(=O)([O-])[O-]
EC numbers: 4.2.1.-; 4.2.1.134 (very-long-chain (3R)-3-hydroxyacyl-CoA dehydratase); 4.2.1.17 (enoyl-CoA hydratase); 4.2.1.74 (medium-chain-enoyl-CoA hydratase)

The same reaction in each source database:
- ModelSEED rxn06216 ((3S)-3-Hydroxyacyl-CoA hydro-lyase; R02685): (S)-3-Hydroxyacyl-CoA = H2O + trans-2-Enoyl-CoA
